# The Tolaasin Channel-forming (Tolaasin) Family (TC 1.D.4)

Transporter Classification Database family. Class 1: Channels/Pores; subclass 1.D: Non-Ribosomally Synthesized Channels.

Tolaasin is a lipodepsipeptide toxin produced by the mushroom pathogen, Pseudomonas tolaasii. The toxin is hemolytic, and hemolysis occurs optimally at pH 6.5 with rates that increase with temperature and decrease with increasing concentrations of divalent metal ions. Tolaasin is active against mushrooms and other fungi, causing brown blotch disease in cultivated mushrooms. It is also active against plant and animal cells and Gram-positive bacteria, but not Gram-negative bacteria (Rainey et al., 1991). Gram-negative bacteria are sensitive to tolaasin in the presence of polymyxin B, but P. tolaasii is not sensitive even in the presence of polymyxin B.

Tolaasin partitions into artificial and biological membranes forming voltage-gated, cation-selective ion channels. Two types of ion conducting channels in lipid bilayers are formed by tolaasin, suggesting that it can form at least two different oligomeric complexes (Cho and Kim, 2003).

The generalized transport reaction is:

Cation (in) Cation (out)